Left side:
- a globoside NOR1 [α-D-galactosyl-(1→4)-N-acetyl-β-D-galactosaminyl-(1→3)-α-D-galactosyl-(1→4)-β-D-galactosyl-(1→4)-β-D-glucosyl-(1↔1')-Ceramide]: CHEBI:140614; formula C36H60N2O28R2, charge 0; SMILES [1*][C@@H](O)[C@H](CO[C@@H]1O[C@H](CO)[C@@H](O[C@@H]2O[C@H](CO)[C@H](O[C@H]3O[C@H](CO)[C@H](O)[C@H](O[C@@H]4O[C@H](CO)[C@H](O[C@H]5O[C@H](CO)[C@H](O)[C@H](O)[C@H]5O)[C@H](O)[C@H]4NC(C)=O)[C@H]3O)[C@H](O)[C@H]2O)[C@H](O)[C@H]1O)NC([2*])=O
- UDP-N-acetyl-alpha-D-galactosamine [UDP-N-acetyl-α-D-galactosamine(2−)]: CHEBI:67138; formula C17H25N3O17P2, charge -2; SMILES CC(=O)N[C@H]1[C@@H](OP(=O)([O-])OP(=O)([O-])OC[C@H]2O[C@@H](n3ccc(=O)[nH]c3=O)[C@H](O)[C@@H]2O)O[C@H](CO)[C@H](O)[C@@H]1O
Right side:
- a globoside NORint [N-acetyl-β-D-galactosaminyl-(1→3)-α-D-galactosyl-(1→4)-N-acetyl-β-D-galactosaminyl-(1→3)-α-D-galactosyl-(1→4)-β-D-galactosyl-(1→4)-β-D-glucosyl-(1↔1')-Ceramide]: CHEBI:140616; formula C44H73N3O33R2, charge 0; SMILES [1*][C@@H](O)[C@H](CO[C@@H]1O[C@H](CO)[C@@H](O[C@@H]2O[C@H](CO)[C@H](O[C@H]3O[C@H](CO)[C@H](O)[C@H](O[C@@H]4O[C@H](CO)[C@H](O[C@H]5O[C@H](CO)[C@H](O)[C@H](O[C@@H]6O[C@H](CO)[C@H](O)[C@H](O)[C@H]6NC(C)=O)[C@H]5O)[C@H](O)[C@H]4NC(C)=O)[C@H]3O)[C@H](O)[C@H]2O)[C@H](O)[C@H]1O)NC([2*])=O
- UDP [UDP(3−)]: CHEBI:58223; formula C9H11N2O12P2, charge -3; SMILES O=c1ccn([C@@H]2O[C@H](COP(=O)([O-])OP(=O)([O-])[O-])[C@@H](O)[C@H]2O)c(=O)[nH]1
- H(+) [hydron]: CHEBI:15378; formula H, charge 1; SMILES [H+]
Reaction SMILES (left to right): [1*][C@@H](O)[C@H](CO[C@@H]1O[C@H](CO)[C@@H](O[C@@H]2O[C@H](CO)[C@H](O[C@H]3O[C@H](CO)[C@H](O)[C@H](O[C@@H]4O[C@H](CO)[C@H](O[C@H]5O[C@H](CO)[C@H](O)[C@H](O)[C@H]5O)[C@H](O)[C@H]4NC(C)=O)[C@H]3O)[C@H](O)[C@H]2O)[C@H](O)[C@H]1O)NC([2*])=O.CC(=O)N[C@H]1[C@@H](OP(=O)([O-])OP(=O)([O-])OC[C@H]2O[C@@H](N3C=CC(=O)NC3=O)[C@H](O)[C@@H]2O)O[C@H](CO)[C@H](O)[C@@H]1O>>[1*][C@@H](O)[C@H](CO[C@@H]1O[C@H](CO)[C@@H](O[C@@H]2O[C@H](CO)[C@H](O[C@H]3O[C@H](CO)[C@H](O)[C@H](O[C@@H]4O[C@H](CO)[C@H](O[C@H]5O[C@H](CO)[C@H](O)[C@H](O[C@@H]6O[C@H](CO)[C@H](O)[C@H](O)[C@H]6NC(C)=O)[C@H]5O)[C@H](O)[C@H]4NC(C)=O)[C@H]3O)[C@H](O)[C@H]2O)[C@H](O)[C@H]1O)NC([2*])=O.O=C1C=CN([C@@H]2O[C@H](COP(=O)([O-])OP(=O)([O-])[O-])[C@@H](O)[C@H]2O)C(=O)N1.[H+]
Status: approved, chemically balanced.

Literature: PMID:27538840

These participants make up RHEA:55596: a globoside NOR1 + UDP-N-acetyl-alpha-D-galactosamine = a globoside NORint + UDP + H(+)
Cross-references: KEGG R11379
General form of 1 reaction(s):
- a globoside NOR1 (d18:1(4E)) + UDP-N-acetyl-alpha-D-galactosamine = a globoside NORint (d18:1(4E)) + UDP + H(+) (RHEA:45344)
